Reaction: NADH + H+ + 4-Androsten-3alpha-ol-17-one <-> NAD+ + Androst-4-ene-3alpha,17beta-diol (SABIO-RK)

Rattus norvegicus: 3(or 17)beta-hydroxysteroid dehydrogenase (EC 1.1.1.51), Akr1c12 (Q2MHD9). Source: Molecular cloning of a novel type of rat cytoplasmic 17beta-hydroxysteroid dehydrogenase distinct from the type 5 isozyme (PMID 16788056).
  - NADH + H+ + 4-Androsten-3alpha-ol-17-one => NAD+ + Androst-4-ene-3alpha,17beta-diol; tissue liver; rate law Michaelis-Menten; recombinant; pH 7.4, 25 °C; kcat/Km(4-Androsten-3alpha-ol-17-one) 1667 M^-1 s^-1, concentration(NADH) 0.0001 M, kcat 0.02167 s^-1, Km(4-Androsten-3alpha-ol-17-one) 1.3e-05 M